Contribution of miRs/target genes involved in the innate immune and inflammatory response pathway in the liver in Lagovirus europaeus infection
MicroRNAs Regulate the Expression of Genes Related to the Innate Immune and Inflammatory Response in Rabbits Infected with Lagovirus europaeus GI.1 and GI.2 Genotypes. Ewa Ostrycharz-Jasek, et al. Int J Mol Sci. 2024 Sep;25(17). PMC11394960, F7

Contribution of miRs/target genes involved in the innate immune and inflammatory response pathway in the liver in Lagovirus europaeus infection. In the liver, increased miR-155 expression during L. europaeus/GI.1 and GI.2 genotypes inhibit MyD88 and p65 (MyD88—Spearman’s rank correlation Rho: −0.75, p = 0.013, p65—Spearman’s rank correlation Rho: −0.93, p < 0.001 for GI.1 and MyD88—Spearman’s rank correlation Rho: −0.93, p < 0.001, p65—Spearman’s rank correlation Rho: −0.7, p = 0.02 for GI.2). miR-155 induces NLRP3 (Spearman’s rank correlation Rho: 0.98, p < 0.001 for GI.1 and Spearman’s rank correlation Rho: 0.8, p < 0.01 for GI.2). Increased expression of miR-146a inhibits TRAF6 (Spearman’s rank correlation Rho: −0.91, p < 0.001 for GI.1 and Spearman’s rank correlation Rho: −0.81, p < 0.01 for GI.2). Enhanced expression of miR-223 correlates with reduced expression levels of IKKα (Spearman’s rank correlation Rho: −0.87, p = 0.001 for GI.1 and Spearman’s rank correlation Rho: −0.83, p = 0.003 for GI.2) and with TLR4 despite a statistically significant increase in this mRNA (Spearman’s rank correlation Rho: −0.9, p < 0.001 for GI.1 and Spearman’s rank correlation Rho: −0.93, p < 0.001 for GI.2). Additionally, an increase miR-125b correlates with a decrease in MyD88 (Spearman’s rank correlation Rho: −0.63, p = 0.048 for GI.1 and Spearman’s rank correlation Rho: −0.8, p = 0.004 for GI.2)

Possible Homo sapiens genes, matched automatically to the figure's text: NLRP3, MYD88, TLR4, IRAK1, TRAF6, TAB2
